Triglycerides (part 3 of 4)
Mus musculus, Comparative Toxicogenomics Database, MeSH D014280

- thymoquinone inhibits the reaction [[Ethanol results in decreased triglyceride homeostasis] which results in increased abundance of Triglycerides], in Serum (PMID 27688165)
- Tunicamycin inhibits the reaction [[PPARD gene mutant form results in increased triglyceride homeostasis] which results in increased abundance of Triglycerides], in Serum (PMID 29289645)
- [Tunicamycin results in decreased triglyceride homeostasis] which results in decreased abundance of Triglycerides, in Serum (PMID 29289645)
- Vitamin K 3 promotes the reaction [[Estrogens deficiency results in decreased triglyceride homeostasis] which results in increased abundance of Triglycerides], in Plasma (PMID 30453296)
- [1,3-dichloro-2-propanol affects triglyceride metabolic process] which results in increased abundance of Triglycerides, in Serum (PMID 30092300)
- [1,3-dichloro-2-propanol affects triglyceride metabolic process] which results in increased abundance of Triglycerides, in Liver (PMID 30092300)
- [[1-Methyl-3-isobutylxanthine co-treated with Dexamethasone co-treated with INS protein] affects triglyceride metabolic process] which results in increased abundance of Triglycerides, in 3T3-L1 Cells (PMID 36708982)
- 2-(2,5-difluorophenyl)-5-(2-(methylsulfonyl)-2,6-dihydropyrrolo(3,4-c)pyrazol-5(4H)-yl)tetrahydro-2H-pyran-3-amine inhibits the reaction [[Dietary Fats affects triglyceride metabolic process] which results in increased abundance of Triglycerides], in Serum (PMID 34533252)
- [2,3,7,8-tetrachlorodibenzofuran affects triglyceride metabolic process] which results in increased abundance of Triglycerides, in Liver (PMID 39140734)
- [[2-ethylhexyldiphenylphosphate co-treated with Dexamethasone co-treated with 1-Methyl-3-isobutylxanthine co-treated with INS1 protein] affects triglyceride metabolic process] which results in increased abundance of Triglycerides, in 3T3-L1 Cells (PMID 36764644)
- [3,4,5,3',4'-pentachlorobiphenyl affects triglyceride metabolic process] which results in increased abundance of Triglycerides, in Liver (PMID 39197524)
- 4-(4-fluorophenyl)sulfonyl-5-methylthio-2-phenyloxazole affects the reaction [[LEP protein affects triglyceride metabolic process] which affects the abundance of Triglycerides], in Liver (PMID 29650965)
- [4-hydroxyphenyl 4-isopropoxyphenylsulfone affects triglyceride metabolic process] which results in increased abundance of Triglycerides, in Serum (PMID 39298647)
- [4-hydroxyphenyl 4-isopropoxyphenylsulfone affects triglyceride metabolic process] which results in increased abundance of Triglycerides, in Liver (PMID 39298647)
- 4-phenylbutyric acid inhibits the reaction [[triptolide affects triglyceride metabolic process] which results in increased abundance of Triglycerides], in Serum (PMID 36520315)
- [7-(4,6-di-tert-butylpyrimidin-2-yl)-3-(4-trifluoromethoxyphenyl)-5,6,7,8-tetrahydro(1,2,4)triazolo(4,3-a)pyrazine affects triglyceride metabolic process] which affects the abundance of Triglycerides, in Intestine, Small (PMID 25857225)
- [Acetaminophen affects triglyceride metabolic process] which results in increased abundance of Triglycerides (PMID 39889813)
- Acetylcysteine inhibits the reaction [[Valproic Acid affects triglyceride metabolic process] which results in increased abundance of Triglycerides], in Liver (PMID 33007364)
- [Acrylamide affects triglyceride metabolic process] which results in decreased abundance of Triglycerides, in Serum (PMID 34896238)
- [Acrylamide affects triglyceride metabolic process] which results in decreased abundance of Triglycerides, in Liver (PMID 34896238)
- Acrylamide promotes the reaction [[Streptozocin affects triglyceride metabolic process] which results in decreased abundance of Triglycerides], in Serum (PMID 34896238)
- Acrylamide promotes the reaction [[Streptozocin affects triglyceride metabolic process] which results in decreased abundance of Triglycerides], in Liver (PMID 34896238)
- AHR protein affects the reaction [[2,3,7,8-tetrachlorodibenzofuran affects triglyceride metabolic process] which results in increased abundance of Triglycerides], in Liver (PMID 39140734)
- [[Air Pollutants results in increased abundance of Particulate Matter] which affects triglyceride metabolic process] which results in decreased abundance of Triglycerides, in Liver (PMID 36858098)
- [[Air Pollutants results in increased abundance of Particulate Matter] which affects triglyceride metabolic process] which results in increased abundance of Triglycerides, in Plasma (PMID 32780721)
- [[Air Pollutants results in increased abundance of Particulate Matter] which affects triglyceride metabolic process] which results in increased abundance of Triglycerides, in Liver (PMID 32780721)
- allyl sulfide inhibits the reaction [[Valproic Acid affects triglyceride metabolic process] which results in increased abundance of Triglycerides], in Liver (PMID 33007364)
- [Amiodarone affects triglyceride metabolic process] which results in decreased abundance of Triglycerides, in Serum (PMID 34259586)
- amlexanox inhibits the reaction [[Palmitic Acid affects triglyceride metabolic process] which results in increased abundance of Triglycerides], in Hepatocytes, Cells, Cultured (PMID 32905826)
- [ammonium 2,3,3,3-tetrafluoro-2-(heptafluoropropoxy)-propanoate affects triglyceride metabolic process] which results in decreased abundance of Triglycerides, in Serum (PMID 32074459)
- [A mutant form results in increased triglyceride metabolic process] which results in increased abundance of Triglycerides, in Liver (PMID 25620042)
- APOD protein inhibits the reaction [[bisphenol A affects triglyceride metabolic process] which results in increased abundance of Triglycerides], in Hepatocytes, Cell Line (PMID 37755785)
- APOE protein affects the reaction [[Methylmercury Compounds affects triglyceride metabolic process] which results in increased abundance of Triglycerides], in Serum (PMID 34670124)
- [[APOE protein affects the susceptibility to Dietary Fats] which affects triglyceride metabolic process] which affects the abundance of Triglycerides, in Serum (PMID 32976958, 38237221)
- [[APOE protein affects the susceptibility to Dietary Fats] which affects triglyceride metabolic process] which affects the abundance of Triglycerides, in Liver (PMID 32976958)
- [A protein affects triglyceride metabolic process] which results in increased abundance of Triglycerides, in Serum (PMID 37769864)
- aroclor 1260 inhibits the reaction [[EGF protein affects triglyceride metabolic process] which results in decreased abundance of Triglycerides], in Liver (PMID 33788613)
- [Arsenic affects triglyceride metabolic process] which results in increased abundance of Triglycerides, in Liver (PMID 36463740)
- Arsenic Trioxide inhibits the reaction [[[APOE protein affects the susceptibility to Dietary Fats] which affects triglyceride metabolic process] which affects the abundance of Triglycerides], in Serum (PMID 38237221)
- [astaxanthine affects triglyceride metabolic process] which results in decreased abundance of Triglycerides, in Serum (PMID 33132140)
- ATG5 protein affects the reaction [Escin inhibits the reaction [[Dietary Fats affects triglyceride metabolic process] which results in increased abundance of Triglycerides]], in Liver (PMID 36905866)
- Atorvastatin inhibits the reaction [[[APOE protein affects the susceptibility to Dietary Fats] which affects triglyceride metabolic process] which affects the abundance of Triglycerides], in Serum (PMID 32976958)
- Atorvastatin inhibits the reaction [[[APOE protein affects the susceptibility to Dietary Fats] which affects triglyceride metabolic process] which affects the abundance of Triglycerides], in Liver (PMID 32976958)
- Atorvastatin inhibits the reaction [[Dietary Fats affects triglyceride metabolic process] which results in increased abundance of Triglycerides], in Serum (PMID 36006763)
- [Benzo(a)pyrene affects triglyceride metabolic process] which results in increased abundance of Triglycerides, in Plasma (PMID 32417428)
- [Benzo(a)pyrene affects triglyceride metabolic process] which results in increased abundance of Triglycerides, in Serum (PMID 39111554)
- [Benzo(a)pyrene affects triglyceride metabolic process] which results in increased abundance of Triglycerides, in Liver (PMID 39111554)
- benzyloxycarbonyltyrosyl-valyl-alanyl-aspartic acid fluoromethyl ketone inhibits the reaction [[perfluorodecanoic acid affects triglyceride metabolic process] which results in increased abundance of Triglycerides], in 3T3-L1 Cells, Adipocytes, Intracellular Space (PMID 36423729)
- [bisphenol A affects triglyceride metabolic process] which results in decreased abundance of Triglycerides, in Plasma (PMID 33221593)
- [bisphenol A affects triglyceride metabolic process] which results in decreased abundance of Triglycerides, in Liver (PMID 33221593)
- [bisphenol A affects triglyceride metabolic process] which results in increased abundance of Triglycerides, in Liver (PMID 32623698, 37701206, 37755785)
- [bisphenol A affects triglyceride metabolic process] which results in increased abundance of Triglycerides, in Serum (PMID 37701206)
- [bisphenol A affects triglyceride metabolic process] which results in increased abundance of Triglycerides, in Hepatocytes, Cell Line (PMID 37755785)
- [bisphenol A affects triglyceride metabolic process] which results in increased abundance of Triglycerides, in Embryo, Mammalian, Fibroblasts, Cells, Cultured (PMID 37105096)
- bisphenol A promotes the reaction [[Dietary Fats affects triglyceride metabolic process] which results in increased abundance of Triglycerides], in Liver (PMID 32623698)
- bisphenol A promotes the reaction [[Dietary Fats affects triglyceride metabolic process] which results in increased abundance of Triglycerides], in Serum (PMID 33265944)
- [bisphenol S affects triglyceride metabolic process] which results in increased abundance of Triglycerides, in Liver (PMID 35561261)
- [butachlor affects triglyceride metabolic process] which results in increased abundance of Triglycerides, in Serum (PMID 34351278)
- [BZD9L1 affects triglyceride metabolic process] which results in decreased abundance of Triglycerides, in Serum (PMID 35489524)
- [Cadmium Chloride affects triglyceride metabolic process] which results in increased abundance of Triglycerides, in Liver (PMID 35183672)
- [Cadmium Chloride results in increased abundance of Cadmium] promotes the reaction [[Dietary Fats affects triglyceride metabolic process] which results in increased abundance of Triglycerides], in Plasma (PMID 34516972)
- [Cadmium Chloride results in increased triglyceride metabolic process] which results in decreased abundance of Triglycerides, in Placenta (PMID 31152847)
- [[Cadmium co-treated with Arsenic co-treated with Mercury co-treated with Diclofenac co-treated with flumequine] affects triglyceride metabolic process] which results in decreased abundance of Triglycerides, in Plasma (PMID 38945390)
- CD36 protein affects the reaction [[monobutyl phthalate affects triglyceride metabolic process] which results in increased abundance of Triglycerides], in Sertoli Cells, Cell Line (PMID 36736749)
- Chenodeoxycholic Acid inhibits the reaction [[tris(chloroethyl)phosphate affects triglyceride metabolic process] which results in increased abundance of Triglycerides], in Serum (PMID 35780845)
- Chenodeoxycholic Acid inhibits the reaction [[tris(chloroethyl)phosphate affects triglyceride metabolic process] which results in increased abundance of Triglycerides], in Liver (PMID 35780845)
- Chloroquine inhibits the reaction [Methylmercury Compounds promotes the reaction [[[1-Methyl-3-isobutylxanthine co-treated with Dexamethasone co-treated with INS protein] affects triglyceride metabolic process] which results in increased abundance of Triglycerides]], in 3T3-L1 Cells (PMID 36708982)
- [[Cholesterol, Dietary co-treated with Dietary Fats] affects triglyceride metabolic process] which results in decreased abundance of Triglycerides, in Serum (PMID 32923658)
- chrysin inhibits the reaction [[[Methionine deficiency co-treated with Choline deficiency] affects triglyceride metabolic process] which results in increased abundance of Triglycerides], in Liver (PMID 32220030)
- CNR1 protein affects the reaction [[Ethanol affects triglyceride metabolic process] which results in increased abundance of Triglycerides], in Hepatocytes (PMID 31912162)
- [CNR1 protein affects triglyceride metabolic process] which results in decreased abundance of Triglycerides, in Liver (PMID 31570772)
- crocin inhibits the reaction [[Zearalenone affects triglyceride metabolic process] which results in increased abundance of Triglycerides], in Heart (PMID 26231423)
- [cyhalothrin affects triglyceride metabolic process] which results in increased abundance of Triglycerides, in Plasma (PMID 36529352)
- [cyhalothrin affects triglyceride metabolic process] which results in increased abundance of Triglycerides, in Liver (PMID 36529352)
- decabromobiphenyl ether promotes the reaction [[[osteum co-treated with Palmitic Acid] affects triglyceride metabolic process] which results in increased abundance of Triglycerides], in Liver (PMID 34757160)
- [decabromodiphenyl ethane affects triglyceride metabolic process] which affects the abundance of Triglycerides, in Liver (PMID 35817173)
- Deferoxamine inhibits the reaction [[Valproic Acid affects triglyceride metabolic process] which results in increased abundance of Triglycerides], in Liver (PMID 39147356)
- [Dexamethasone affects triglyceride metabolic process] which results in increased abundance of Triglycerides, in Liver (PMID 35589016)
- [[Dexamethasone co-treated with 1-Methyl-3-isobutylxanthine co-treated with INS1 protein] affects triglyceride metabolic process] which results in increased abundance of Triglycerides, in 3T3-L1 Cells, Intracellular Space (PMID 34302803)
- diacerein inhibits the reaction [[Letrozole affects triglyceride metabolic process] which results in increased abundance of Triglycerides], in Serum (PMID 37030623)
- [Dietary Fats affects triglyceride metabolic process] which results in increased abundance of Triglycerides, in Serum (PMID 31408376, 31730885, 32148030)
- [Dietary Fats affects triglyceride metabolic process] which results in increased abundance of Triglycerides, in Liver (PMID 26400185, 31730885, 32623698)
- [Dietary Fats affects triglyceride metabolic process] which results in increased abundance of Triglycerides, in Plasma (PMID 26847930, 32780721, 33421258)
- [[Dietary Fats co-treated with bisphenol AF] affects triglyceride metabolic process] which results in decreased abundance of Triglycerides, in Liver (PMID 36632902)
- [[Dietary Fats co-treated with bisphenol F] affects triglyceride metabolic process] which results in decreased abundance of Triglycerides, in Liver (PMID 36632902)
- [[Dietary Fats co-treated with bisphenol S] affects triglyceride metabolic process] which results in increased abundance of Triglycerides, in Liver (PMID 31683443)
- [[Dietary Fats co-treated with Cholesterol, Dietary co-treated with Dietary Sucrose co-treated with Fructose] affects triglyceride metabolic process] which results in increased abundance of Triglycerides, in Serum (PMID 37271273)
- [[Dietary Fats co-treated with Cholesterol, Dietary co-treated with Dietary Sucrose co-treated with Fructose co-treated with Ethanol] affects triglyceride metabolic process] which results in increased abundance of Triglycerides, in Serum (PMID 37271273)
- [[Dietary Fats co-treated with perfluorooctane sulfonic acid] affects triglyceride metabolic process] which results in increased abundance of Triglycerides, in Liver (PMID 34464680)
- [[Dietary Fats co-treated with Streptozocin] affects triglyceride metabolic process] which results in increased abundance of Triglycerides, in Serum (PMID 33359794)
- Dietary Fats inhibits the reaction [[Dietary Fats affects triglyceride metabolic process] which results in increased abundance of Triglycerides], in Plasma (PMID 26847930)
- Dietary Fats inhibits the reaction [[perfluorooctane sulfonic acid affects triglyceride metabolic process] which results in increased abundance of Triglycerides], in Liver (PMID 34464680)
- Dietary Fats promotes the reaction [[bisphenol A affects triglyceride metabolic process] which results in increased abundance of Triglycerides], in Liver (PMID 32623698)
- [Dietary Fats results in increased triglyceride metabolic process] which results in increased abundance of Triglycerides, in Liver (PMID 22227333)
- [[Dietary Sucrose co-treated with Dietary Fats] affects triglyceride metabolic process] which results in increased abundance of Triglycerides, in Serum (PMID 32784060)
- [Diethylhexyl Phthalate affects triglyceride metabolic process] which results in decreased abundance of Triglycerides, in Serum (PMID 32325186)
- [Diethylhexyl Phthalate affects triglyceride metabolic process] which results in decreased abundance of Triglycerides, in 3T3-L1 Cells, Adipocytes (PMID 26630026)
- [Diethylhexyl Phthalate affects triglyceride metabolic process] which results in decreased abundance of Triglycerides, in Liver (PMID 22792086)
- [Diethylhexyl Phthalate affects triglyceride metabolic process] which results in increased abundance of Triglycerides, in Serum (PMID 23277027, 28105114, 33484791)
- Diethylhexyl Phthalate promotes the reaction [[[Streptozocin co-treated with Dietary Fats] affects triglyceride metabolic process] which results in increased abundance of Triglycerides], in Serum (PMID 33484791)
- [difenoconazole affects triglyceride metabolic process] which results in increased abundance of Triglycerides, in Liver (PMID 34425431)
- [dioctyl adipate affects triglyceride metabolic process] which results in decreased abundance of Triglycerides, in Liver (PMID 22792086)
- dorsomorphin inhibits the reaction [Liraglutide inhibits the reaction [[IL1B protein affects triglyceride metabolic process] which results in increased abundance of Triglycerides]], in Myocytes, Cardiac, Cell Line (PMID 32898504)
- dorsomorphin inhibits the reaction [[nuciferine affects triglyceride metabolic process] which results in decreased abundance of Triglycerides], in 3T3-L1 Cells (PMID 35565866)
- [EGF protein affects triglyceride metabolic process] which results in decreased abundance of Triglycerides, in Liver (PMID 33788613)
- EGF protein inhibits the reaction [[Ethanol affects triglyceride metabolic process] which results in increased abundance of Triglycerides], in Liver (PMID 32237978)
- [elemicin affects triglyceride metabolic process] which results in increased abundance of Triglycerides, in Serum (PMID 34979169)
- endosulfan sulfate inhibits the reaction [[Dietary Fats affects triglyceride metabolic process] which results in increased abundance of Triglycerides], in Liver (PMID 33070067)
- [enilconazole affects triglyceride metabolic process] which results in increased abundance of Triglycerides, in Serum (PMID 36150497)
- epigallocatechin gallate inhibits the reaction [[1,3-dichloro-2-propanol affects triglyceride metabolic process] which results in increased abundance of Triglycerides], in Serum (PMID 30092300)
- epigallocatechin gallate inhibits the reaction [[1,3-dichloro-2-propanol affects triglyceride metabolic process] which results in increased abundance of Triglycerides], in Liver (PMID 30092300)
- Escin inhibits the reaction [[Dietary Fats affects triglyceride metabolic process] which results in increased abundance of Triglycerides], in Liver (PMID 36905866)
- Escin inhibits the reaction [[tyloxapol affects triglyceride metabolic process] which results in increased abundance of Triglycerides], in Liver (PMID 36905866)
- [Estradiol affects triglyceride metabolic process] which results in increased abundance of Triglycerides, in Serum (PMID 39298647)
- [Ethanol affects triglyceride metabolic process] which results in increased abundance of Triglycerides, in Serum (PMID 31711802, 35143882, 37271273)
- [Ethanol affects triglyceride metabolic process] which results in increased abundance of Triglycerides, in Hepatocytes (PMID 31912162)
- [Ethanol affects triglyceride metabolic process] which results in increased abundance of Triglycerides, in Liver (PMID 32237978, 34192554, 34995708)
- evodiamine inhibits the reaction [[Dietary Fats affects triglyceride metabolic process] which results in increased abundance of Triglycerides], in Plasma (PMID 34902249)
- evodiamine inhibits the reaction [[Dietary Fats affects triglyceride metabolic process] which results in increased abundance of Triglycerides], in Liver (PMID 34902249)
- [Fatty Acids, Nonesterified affects triglyceride metabolic process] which results in increased abundance of Triglycerides, in Hepatocytes, Cell Line, Transformed (PMID 39059604)
- Fenofibrate inhibits the reaction [[tyloxapol affects triglyceride metabolic process] which results in increased abundance of Triglycerides], in Serum (PMID 37076581)
- Fenofibrate inhibits the reaction [[tyloxapol affects triglyceride metabolic process] which results in increased abundance of Triglycerides], in Liver (PMID 36905866)
- ferrostatin-1 inhibits the reaction [[Valproic Acid affects triglyceride metabolic process] which results in increased abundance of Triglycerides], in Liver (PMID 39147356)
- ferulic acid inhibits the reaction [[sodium arsenite affects triglyceride metabolic process] which results in increased abundance of Triglycerides], in Serum (PMID 37393015)
- ferulic acid inhibits the reaction [[tyloxapol affects triglyceride metabolic process] which results in increased abundance of Triglycerides], in Serum (PMID 37076581)
- flavangenol inhibits the reaction [[Dietary Fats results in increased triglyceride metabolic process] which results in increased abundance of Triglycerides], in Liver (PMID 22227333)
- fuzheng huayu inhibits the reaction [[[Methionine deficiency co-treated with Choline deficiency] affects triglyceride metabolic process] which results in increased abundance of Triglycerides], in Liver (PMID 38042390)
- [Geraniin affects triglyceride metabolic process] which results in decreased abundance of Triglycerides, in 3T3-L1 Cells, Adipocytes (PMID 36706894)
- ginkgolide B inhibits the reaction [[[APOE protein affects the susceptibility to Dietary Fats] which affects triglyceride metabolic process] which affects the abundance of Triglycerides], in Serum (PMID 32976958)
- ginkgolide B inhibits the reaction [[[APOE protein affects the susceptibility to Dietary Fats] which affects triglyceride metabolic process] which affects the abundance of Triglycerides], in Liver (PMID 32976958)
- ginsenoside Rg3 inhibits the reaction [[[Streptozocin co-treated with Dietary Fats] affects triglyceride metabolic process] which results in increased abundance of Triglycerides], in Serum (PMID 39579577)
- ginsenoside Rh1 inhibits the reaction [[bisphenol A affects triglyceride metabolic process] which results in increased abundance of Triglycerides], in Liver (PMID 32623698)
- ginsenoside Rh4 inhibits the reaction [[[Dietary Fats co-treated with Streptozocin] affects triglyceride metabolic process] which results in increased abundance of Triglycerides], in Serum (PMID 33359794)
- GJA1 protein affects the reaction [[Nicotine affects triglyceride metabolic process] which results in increased abundance of Triglycerides], in Serum (PMID 36720419)
- Glycyrrhizic Acid inhibits the reaction [[[Dexamethasone co-treated with 1-Methyl-3-isobutylxanthine co-treated with INS1 protein] affects triglyceride metabolic process] which results in increased abundance of Triglycerides], in 3T3-L1 Cells, Intracellular Space (PMID 34302803)
- [IL1B protein affects triglyceride metabolic process] which results in increased abundance of Triglycerides, in Myocytes, Cardiac, Cell Line (PMID 32898504)
- [[INS1 protein co-treated with Dexamethasone co-treated with 1-Methyl-3-isobutylxanthine] affects triglyceride metabolic process] which results in increased abundance of Triglycerides, in 3T3-L1 Cells (PMID 30446312)
